MAP4K1: pathway-derived functional interactions
Reactome functional interaction network. Organism: Homo sapiens.

- MAP4K1 acts on [activation, same reaction] MAP3K7.
- MAP4K1 acts on [activation] MAP3K1.
- MAP4K1 is acted on by [activation, same complex, shared input] CRKL.
- MAP4K1 is acted on by [activation] CD247, CD3D, CD3E, CD3G, CD4, HLA-DRA, HLA-DRB1, LCK, TRAV3, TRB, ZAP70.
- MAP4K1 is functionally linked, without direction, to [same complex, shared input] CRK, DAPP1, DBNL, GRAP2, LAT, LCP2.
- MAP4K1 is functionally linked, without direction, to [same reaction] RAC1.